Organism: Homo sapiens

Complexes listed under this subunit:
[this subunit] x2 [PDB; PDB:6c01, PDB:6c02]

Subunit: ENPP3